Pathway figure: Purine nucleotide biosynthesis pathway in H
Paper: Helicobacter pylori treatment in the post-antibiotics era—searching for new drug targets. Paula Roszczenko-Jasińska, et al. Appl Microbiol Biotechnol. 2020;104(23):9891-9905. PMC7666284, F2
Possible Homo sapiens genes, matched automatically to the figure's text: PURA, NT5C2, EMP2, BRAP, MFAP1, PURB, GPT

Caption: The purine nucleotide biosynthesis pathway in H. pylori. Enzymes that have been studied in H. pylori by mutant analysis and/or biochemical analysis are shown in gray. Enzymes described in this work are shown in red frames. Enzymes with likely functions, whose genes have not yet been identified, are shown in green (figure adapted from Liechti and Goldberg () and Miller et al. ()). Abbreviations: GuaB, IMP dehydrogenase; GuaA, GMP synthetase; GuaC, GMP reductase; PurA, adenylosuccinate synthetase; PurB, adenylosuccinate lyase; Gpt, hypoxanthine-guanine phosphoribosyl-transferase; Apt, adenine phosphoribosyltransferase; SurE, 5′-nucleotidase; deoD, gene encoding purine nucleoside phosphorylase; PunB, purine nucleoside phosphorylase; Ade, adenine deaminase; Add, adenosine deaminase; IMP, inosine monophosphate; XMP, xanthosine monophosphate; GMP, guanosine monophosphate; AMP, adenosine monophosphate
